Molybdopterin biosynthesis in Nocardioides sp. (strain ATCC BAA-499 / JS614)

Class: Cofactor biosynthesis

Member: Cyclic pyranopterin monophosphate synthase, gene moaC (Noca_0792), UniProt A1SET2, EC 4.6.1.17
  (8S)-3',8-cyclo-7,8-dihydroguanosine 5'-triphosphate = cyclic pyranopterin phosphate + diphosphate [RHEA:49580]
  Evidence for the pathway: by sequence model
